Reaction: NADH + an aromatic carboxylate = an aromatic aldehyde + NAD(+) + H2O
Not balanced or not checked.
Compounds:
- NADH (MNXM10; chebi:57945), C21H27N7O14P2, charge -2, SMILES NC(=O)C1=CN([C@@H]2O[C@H](COP(=O)([O-])OP(=O)([O-])OC[C@H]3O[C@@H](N4C=NC5=C4N=CN=C5N)[C@H](O)[C@@H]3O)[C@@H](O)[C@H]2O)C=CC1
- an aromatic carboxylate (MNXM96125; chebi:91007), CO2*, charge -1, SMILES [*]C(=O)[O-]
- an aromatic aldehyde (MNXM5058; chebi:33855), CHO*, charge 0, SMILES [*]C=O
- NAD(+) (MNXM8; chebi:57540), C21H26N7O14P2, charge -1, SMILES NC(=O)C1=CC=C[N+]([C@@H]2O[C@H](COP(=O)([O-])OP(=O)([O-])OC[C@H]3O[C@@H](N4C=NC5=C4N=CN=C5N)[C@H](O)[C@@H]3O)[C@@H](O)[C@H]2O)=C1
- H2O (WATER; mnx:WATER), H2O, charge 0, SMILES [H]O[H]

The same reaction in each source database:
- MetaCyc: an aromatic aldehyde + H2O + NAD+ = an aromatic carboxylate + NADH + 2 H+
- Rhea: an aromatic aldehyde + NAD(+) + H2O = an aromatic carboxylate + NADH + 2 H(+)
- ModelSEED: H2O + NAD + Aryl-Aldehyde = NADH + 2 H+ + Aromatic-Acid

Names: aryl-aldehyde:NAD+ oxidoreductase; ARYL-ALDEHYDE-DEHYDROGENASE-RXN.c; aryl-aldehyde dehydrogenase
EC numbers: 1.2.1.29 (aryl-aldehyde dehydrogenase)
Source identifiers: MetaCyc ARYL-ALDEHYDE-DEHYDROGENASE-RXN, Rhea 11804, ModelSEED rxn19189
MetaNetX MNXR115712
